# E3 ubiquitin-protein ligase RNF216
KEGG ortholog K11976
Symbol: RNF216, TRIAD3
EC: 2.3.2.31

Diseases:
- Gordon Holmes syndrome (H02144)

Functional classification:
- KEGG Orthology (KO) > Brite Hierarchies > Protein families: genetic information processing > Ubiquitin system
- Enzymes > 2. Transferases > 2.3  Acyltransferases > 2.3.2  Aminoacyltransferases > 2.3.2.31  RBR-type E3 ubiquitin transferase
- Ubiquitin system > Ubiquitin ligases (E3) > Single Ring-finger type E3 > RBR proteins

Genes in model organisms:
- Homo sapiens (human): RNF216
- Mus musculus (house mouse): Rnf216
- Rattus norvegicus (rat): Rnf216
- Danio rerio (zebrafish): rnf216

References:
- Nakhaei P et al. The E3 ubiquitin ligase Triad3A negatively regulates the RIG-I/MAVS signaling pathway by targeting TRAF3 for degradation. PLoS Pathog 5:e1000650 (2009) PMID:19893624
